Type: protein
Organism: Homo sapiens

Targets:
1. [this protein] up-regulates the activity of Cullin 1-RBX1-Skp1 (complex) by binding. PMID 31024008, PMID 18094045
2. [this protein] destabilizes ARF6 by binding. PMID 18094045
3. [this protein] destabilizes GSTP1 by binding. PMID 31024008

Regulator: FBXO8
Identifier: Q9NRD0
Protein name: F-box only protein 8